Caption: Schematic presentation of various biochemical cross-talks and their detrimental manifestations (A–I) in the brain provoked by oxidative stress and their implications in the progress of neurodegenerative diseases like Alzheimer’s disease (AD), Parkinson’s disease (PD), and amyotrophic lateral sclerosis (ALS). Brain is highly vulnerable to oxidative stress due to low regenerative capacity, enrichment of polyunsaturated fatty acids, high dependency on mitochondria for adenosine triphosphate (ATP) generation, elevated glucose demand, high concentration of metals like ferrous ion (Fe+2), cuprous ion (Cu+), zinc ion (Zn+2) and calcium ion (Ca+2), glutamate-induced excitotoxicity, high oxygen (O2) consumption, and relatively low antioxidant system. These multiple factors initiate various reaction pathways to create redox disbalance called oxidative and nitrosative stress in the brain, implicated in various NDDs. (A). The triplet unstable O2 undergoes reduction to produce the precursor of all radicals called superoxide anion radical (O2•−) via NAD(P)H oxidases (NOXs) pathway, i.e., one-electron trans-membrane transfer to (O2) []. (B). Antioxidant superoxide dismutase (SOD1) undergoes dismutation to scavenge (O2•−) to produce hydrogen peroxide (H2O2). (C). The weakly liganded (Fe+2) and (Cu+) undergo reduction to produce nature’s most vulnerable oxidant hydroxyl radical (HO•) through Fenton’s reaction and Haber-Weiss reaction. (D). The final 4th electron reduction of H2O2 in the presence of antioxidants, like glutathione peroxidase (Gpx), catalase (cat), and peroxiredoxin system (Prx), forms water (H2O). (E). Overactivation of neuronal nitric oxide synthase (nNOS) produces nitric oxide (NO•) radicals from L-arginine, which create nitrosative stress by modification of thiol group (SH) containing proteins. (F). Excessive superoxide anion radicals lead to inactivation of nitric oxide production and switch the biology to production of highly potent oxidant peroxynitrite anion (ONOO−), which leads to the nitrosative stress by (SH) modification of free tyrosine (Tyr) residues to form 3-nitrotyrosine (3-NO2Tyr) (G), which act as a versatile biomarker of nitrosative stress and NDDs. (H). Highly reactive and mutagenic oxidant (HO•) damages the nucleic acid deoxyribonucleic acid/ribonucleic acid (DNA/RNA) to form oxidative products 8-hydroxy-2′-deoxyguanosine(8-OHdG) and (8-OxoG), and acts as a universal biomarker for oxidative stress and NDDs (important to note that guanine is the most oxidation prone nucleobase because of low reduction potential []). Further, HO• radical causes lipid peroxidation of lipid-rich neuronal membranes, resulting in the death of neurons. Lipid peroxides (ROO.) act as a biomarker of oxidative stress and NDDs. Created with BioRender.com (accessed on 19 September 2023).
Paper: Biochemical and Molecular Pathways in Neurodegenerative Diseases: An Integrated View. Nitesh Sanghai, et al. Cells. 2023 Sep;12(18):2318. PMC10527779, F1
Pathway figure: Biochemical and Molecular Pathways in Neurodegenerative Diseases: An Integrated View
